Antibiotic biosynthesis in Sordaria araneosa (Pleurage araneosa) (part 1 of 2)

Class: Antibiotic biosynthesis

Member: Cycloaraneosene synthase sdnA, gene sdnA, UniProt A0A1B4XBG5, EC 4.2.3.191
  (2E,6E,10E)-geranylgeranyl diphosphate => cycloaraneosene + diphosphate [RHEA:54520] PMID:27072286
  Cofactors: Mg(2+)
  Evidence for the pathway: experimental (PMID:27072286)
Member: Cytochrome P450 monooxygenase sdnB, gene sdnB, UniProt A0A1B4XBJ9, EC 1.-.-.-
  Cofactors: heme
  Location: Membrane; Multi-pass membrane protein
  Function: Cytochrome P450 monooxygenase; part of the gene cluster that mediates the biosynthesis of sordarin and hypoxysordarin, glycoside antibiotics with a unique tetracyclic diterpene aglycone structure (PubMed:27072286). First, the geranylgeranyl diphosphate synthase sdnC constructs GGDP from farnesyl diphosphate and isopentenyl diphosphate (PubMed:27072286). The diterpene cyclase sdnA then catalyzes the cyclization of GGDP to afford cycloaraneosene (PubMed:27072286). Cycloaraneosene is then hydroxylated four times by the putative cytochrome P450 monooxygenases sdnB, sdnE, sdnF and sdnH to give a hydroxylated cycloaraneosene derivative such as cycloaraneosene-8,9,13,19-tetraol (PubMed:27072286). Although the order of the hydroxylations is unclear, at least C8, C9 and C13 of the cycloaraneosene skeleton are hydroxylated before the sordaricin formation (PubMed:27072286). Dehydration of the 13-hydroxy group of the hydroxylated cycloaraneosene derivative might be catalyzed by an unassigned hypothetical protein such as sdnG and sdnP to construct the cyclopentadiene moiety (PubMed:27072286). The FAD-dependent oxidoreductase sdnN is proposed to catalyze the oxidation at C9 of the hydroxylated cycloaraneosene derivative and also catalyze the Baeyer-Villiger oxidation to give the lactone intermediate (PubMed:27072286). The presumed lactone intermediate would be hydrolyzed to give an acrolein moiety and a carboxylate moiety (PubMed:27072286). Then, [4+2]cycloaddition would occur between the acrolein moiety and the cyclopentadiene moiety to give sordaricin (PubMed:27072286). SdnN might also be involved in the [4+2]cycloaddition after the hypothesized oxidation to accommodate the oxidized product and prompt the [4+2]cycloaddition (PubMed:27072286). GDP-6-deoxy-D-altrose may be biosynthesized from GDP-D-mannose by the putative GDP-mannose-4,6-dehydratase sdnI and the short-chain dehydrogenase sdnK (PubMed:27072286). The glycosyltransferase sdnJ catalyzes the attachment of 6-deoxy-D-altrose onto the 19-hydroxy group of sordaricin to give 4'-O-demethylsordarin (PubMed:27072286). The methyltransferase sdnD would complete the biosynthesis of sordarin (PubMed:27072286). Sordarin can be further modified into hypoxysordarin (PubMed:27072286). The unique acyl chain at the 3'-hydroxy group of hypoxysordarin would be constructed by an iterative type I PKS sdnO and the trans-acting polyketide methyltransferase sdnL. SdnL would be responsible for the introduction of an alpha-methyl group of the polyketide chain (PubMed:27072286). Alternatively, the beta-lactamase-like protein sdnR might be responsible for the cleavage and transfer of the polyketide chain from the PKS sdnO to sordarin (PubMed:27072286). Two putative cytochrome P450 monooxygenases, sdnQ and sdnT, might catalyze the epoxidations of the polyketide chain to complete the biosynthesis of hypoxysordarin (PubMed:27072286). Transcriptional regulators sdnM and sdnS are presumably encoded for the transcriptional regulation of the expression of the sdn gene cluster (PubMed:27072286).
  Evidence for the pathway: curator inference (PMID:27072286)
Member: Geranylgeranyl diphosphate synthase sdnC, gene sdnC, UniProt A0A1B4XBK0, EC 2.5.1.-, 2.5.1.1, 2.5.1.29, 2.5.1.10
  isopentenyl diphosphate + dimethylallyl diphosphate = (2E)-geranyl diphosphate + diphosphate [RHEA:22408]
  isopentenyl diphosphate + (2E)-geranyl diphosphate = (2E,6E)-farnesyl diphosphate + diphosphate [RHEA:19361]
  isopentenyl diphosphate + (2E,6E)-farnesyl diphosphate = (2E,6E,10E)-geranylgeranyl diphosphate + diphosphate [RHEA:17653]
  Cofactors: Mg(2+)
  Evidence for the pathway: curator inference (PMID:27072286)
Member: Methyltransferase sdnD, gene sdnD, UniProt A0A1B4XBG9, EC 2.1.1.-
  Function: Methyltransferase; part of the gene cluster that mediates the biosynthesis of sordarin and hypoxysordarin, glycoside antibiotics with a unique tetracyclic diterpene aglycone structure (PubMed:27072286). First, the geranylgeranyl diphosphate synthase sdnC constructs GGDP from farnesyl diphosphate and isopentenyl diphosphate (PubMed:27072286). The diterpene cyclase sdnA then catalyzes the cyclization of GGDP to afford cycloaraneosene (PubMed:27072286). Cycloaraneosene is then hydroxylated four times by the putative cytochrome P450 monooxygenases sdnB, sdnE, sdnF and sdnH to give a hydroxylated cycloaraneosene derivative such as cycloaraneosene-8,9,13,19-tetraol (PubMed:27072286). Although the order of the hydroxylations is unclear, at least C8, C9 and C13 of the cycloaraneosene skeleton are hydroxylated before the sordaricin formation (PubMed:27072286). Dehydration of the 13-hydroxy group of the hydroxylated cycloaraneosene derivative might be catalyzed by an unassigned hypothetical protein such as sdnG and sdnP to construct the cyclopentadiene moiety (PubMed:27072286). The FAD-dependent oxidoreductase sdnN is proposed to catalyze the oxidation at C9 of the hydroxylated cycloaraneosene derivative and also catalyze the Baeyer-Villiger oxidation to give the lactone intermediate (PubMed:27072286). The presumed lactone intermediate would be hydrolyzed to give an acrolein moiety and a carboxylate moiety (PubMed:27072286). Then, [4+2]cycloaddition would occur between the acrolein moiety and the cyclopentadiene moiety to give sordaricin (PubMed:27072286). SdnN might also be involved in the [4+2]cycloaddition after the hypothesized oxidation to accommodate the oxidized product and prompt the [4+2]cycloaddition (PubMed:27072286). GDP-6-deoxy-D-altrose may be biosynthesized from GDP-D-mannose by the putative GDP-mannose-4,6-dehydratase sdnI and the short-chain dehydrogenase sdnK (PubMed:27072286). The glycosyltransferase sdnJ catalyzes the attachment of 6-deoxy-D-altrose onto the 19-hydroxy group of sordaricin to give 4'-O-demethylsordarin (PubMed:27072286). The methyltransferase sdnD would complete the biosynthesis of sordarin (PubMed:27072286). Sordarin can be further modified into hypoxysordarin (PubMed:27072286). The unique acyl chain at the 3'-hydroxy group of hypoxysordarin would be constructed by an iterative type I PKS sdnO and the trans-acting polyketide methyltransferase sdnL. SdnL would be responsible for the introduction of an alpha-methyl group of the polyketide chain (PubMed:27072286). Alternatively, the beta-lactamase-like protein sdnR might be responsible for the cleavage and transfer of the polyketide chain from the PKS sdnO to sordarin (PubMed:27072286). Two putative cytochrome P450 monooxygenases, sdnQ and sdnT, might catalyze the epoxidations of the polyketide chain to complete the biosynthesis of hypoxysordarin (PubMed:27072286). Transcriptional regulators sdnM and sdnS are presumably encoded for the transcriptional regulation of the expression of the sdn gene cluster (PubMed:27072286).
  Evidence for the pathway: curator inference (PMID:27072286)
Member: Cytochrome P450 monooxygenase sdnE, gene sdnE, UniProt A0A1B4XBH0, EC 1.-.-.-
  Cofactors: heme
  Location: Membrane; Multi-pass membrane protein
  Function: Cytochrome P450 monooxygenase; part of the gene cluster that mediates the biosynthesis of sordarin and hypoxysordarin, glycoside antibiotics with a unique tetracyclic diterpene aglycone structure (PubMed:27072286). First, the geranylgeranyl diphosphate synthase sdnC constructs GGDP from farnesyl diphosphate and isopentenyl diphosphate (PubMed:27072286). The diterpene cyclase sdnA then catalyzes the cyclization of GGDP to afford cycloaraneosene (PubMed:27072286). Cycloaraneosene is then hydroxylated four times by the putative cytochrome P450 monooxygenases sdnB, sdnE, sdnF and sdnH to give a hydroxylated cycloaraneosene derivative such as cycloaraneosene-8,9,13,19-tetraol (PubMed:27072286). Although the order of the hydroxylations is unclear, at least C8, C9 and C13 of the cycloaraneosene skeleton are hydroxylated before the sordaricin formation (PubMed:27072286). Dehydration of the 13-hydroxy group of the hydroxylated cycloaraneosene derivative might be catalyzed by an unassigned hypothetical protein such as sdnG and sdnP to construct the cyclopentadiene moiety (PubMed:27072286). The FAD-dependent oxidoreductase sdnN is proposed to catalyze the oxidation at C9 of the hydroxylated cycloaraneosene derivative and also catalyze the Baeyer-Villiger oxidation to give the lactone intermediate (PubMed:27072286). The presumed lactone intermediate would be hydrolyzed to give an acrolein moiety and a carboxylate moiety (PubMed:27072286). Then, [4+2]cycloaddition would occur between the acrolein moiety and the cyclopentadiene moiety to give sordaricin (PubMed:27072286). SdnN might also be involved in the [4+2]cycloaddition after the hypothesized oxidation to accommodate the oxidized product and prompt the [4+2]cycloaddition (PubMed:27072286). GDP-6-deoxy-D-altrose may be biosynthesized from GDP-D-mannose by the putative GDP-mannose-4,6-dehydratase sdnI and the short-chain dehydrogenase sdnK (PubMed:27072286). The glycosyltransferase sdnJ catalyzes the attachment of 6-deoxy-D-altrose onto the 19-hydroxy group of sordaricin to give 4'-O-demethylsordarin (PubMed:27072286). The methyltransferase sdnD would complete the biosynthesis of sordarin (PubMed:27072286). Sordarin can be further modified into hypoxysordarin (PubMed:27072286). The unique acyl chain at the 3'-hydroxy group of hypoxysordarin would be constructed by an iterative type I PKS sdnO and the trans-acting polyketide methyltransferase sdnL. SdnL would be responsible for the introduction of an alpha-methyl group of the polyketide chain (PubMed:27072286). Alternatively, the beta-lactamase-like protein sdnR might be responsible for the cleavage and transfer of the polyketide chain from the PKS sdnO to sordarin (PubMed:27072286). Two putative cytochrome P450 monooxygenases, sdnQ and sdnT, might catalyze the epoxidations of the polyketide chain to complete the biosynthesis of hypoxysordarin (PubMed:27072286). Transcriptional regulators sdnM and sdnS are presumably encoded for the transcriptional regulation of the expression of the sdn gene cluster (PubMed:27072286).
  Evidence for the pathway: curator inference (PMID:27072286)
Member: Cytochrome P450 monooxygenase sdnF, gene sdnF, UniProt A0A1B4XBH1, EC 1.-.-.-
  Cofactors: heme
  Location: Membrane; Single-pass membrane protein
  Function: Cytochrome P450 monooxygenase; part of the gene cluster that mediates the biosynthesis of sordarin and hypoxysordarin, glycoside antibiotics with a unique tetracyclic diterpene aglycone structure (PubMed:27072286). First, the geranylgeranyl diphosphate synthase sdnC constructs GGDP from farnesyl diphosphate and isopentenyl diphosphate (PubMed:27072286). The diterpene cyclase sdnA then catalyzes the cyclization of GGDP to afford cycloaraneosene (PubMed:27072286). Cycloaraneosene is then hydroxylated four times by the putative cytochrome P450 monooxygenases sdnB, sdnE, sdnF and sdnH to give a hydroxylated cycloaraneosene derivative such as cycloaraneosene-8,9,13,19-tetraol (PubMed:27072286). Although the order of the hydroxylations is unclear, at least C8, C9 and C13 of the cycloaraneosene skeleton are hydroxylated before the sordaricin formation (PubMed:27072286). Dehydration of the 13-hydroxy group of the hydroxylated cycloaraneosene derivative might be catalyzed by an unassigned hypothetical protein such as sdnG and sdnP to construct the cyclopentadiene moiety (PubMed:27072286). The FAD-dependent oxidoreductase sdnN is proposed to catalyze the oxidation at C9 of the hydroxylated cycloaraneosene derivative and also catalyze the Baeyer-Villiger oxidation to give the lactone intermediate (PubMed:27072286). The presumed lactone intermediate would be hydrolyzed to give an acrolein moiety and a carboxylate moiety (PubMed:27072286). Then, [4+2]cycloaddition would occur between the acrolein moiety and the cyclopentadiene moiety to give sordaricin (PubMed:27072286). SdnN might also be involved in the [4+2]cycloaddition after the hypothesized oxidation to accommodate the oxidized product and prompt the [4+2]cycloaddition (PubMed:27072286). GDP-6-deoxy-D-altrose may be biosynthesized from GDP-D-mannose by the putative GDP-mannose-4,6-dehydratase sdnI and the short-chain dehydrogenase sdnK (PubMed:27072286). The glycosyltransferase sdnJ catalyzes the attachment of 6-deoxy-D-altrose onto the 19-hydroxy group of sordaricin to give 4'-O-demethylsordarin (PubMed:27072286). The methyltransferase sdnD would complete the biosynthesis of sordarin (PubMed:27072286). Sordarin can be further modified into hypoxysordarin (PubMed:27072286). The unique acyl chain at the 3'-hydroxy group of hypoxysordarin would be constructed by an iterative type I PKS sdnO and the trans-acting polyketide methyltransferase sdnL. SdnL would be responsible for the introduction of an alpha-methyl group of the polyketide chain (PubMed:27072286). Alternatively, the beta-lactamase-like protein sdnR might be responsible for the cleavage and transfer of the polyketide chain from the PKS sdnO to sordarin (PubMed:27072286). Two putative cytochrome P450 monooxygenases, sdnQ and sdnT, might catalyze the epoxidations of the polyketide chain to complete the biosynthesis of hypoxysordarin (PubMed:27072286). Transcriptional regulators sdnM and sdnS are presumably encoded for the transcriptional regulation of the expression of the sdn gene cluster (PubMed:27072286).
  Evidence for the pathway: curator inference (PMID:27072286)
Member: Sordarin/hypoxysordarin biosynthesis cluster protein G, gene sdnG, UniProt A0A1B4XBH4
  Function: Part of the gene cluster that mediates the biosynthesis of sordarin and hypoxysordarin, glycoside antibiotics with a unique tetracyclic diterpene aglycone structure (PubMed:27072286). First, the geranylgeranyl diphosphate synthase sdnC constructs GGDP from farnesyl diphosphate and isopentenyl diphosphate (PubMed:27072286). The diterpene cyclase sdnA then catalyzes the cyclization of GGDP to afford cycloaraneosene (PubMed:27072286). Cycloaraneosene is then hydroxylated four times by the putative cytochrome P450 monooxygenases sdnB, sdnE, sdnF and sdnH to give a hydroxylated cycloaraneosene derivative such as cycloaraneosene-8,9,13,19-tetraol (PubMed:27072286). Although the order of the hydroxylations is unclear, at least C8, C9 and C13 of the cycloaraneosene skeleton are hydroxylated before the sordaricin formation (PubMed:27072286). Dehydration of the 13-hydroxy group of the hydroxylated cycloaraneosene derivative might be catalyzed by an unassigned hypothetical protein such as sdnG and sdnP to construct the cyclopentadiene moiety (PubMed:27072286). The FAD-dependent oxidoreductase sdnN is proposed to catalyze the oxidation at C9 of the hydroxylated cycloaraneosene derivative and also catalyze the Baeyer-Villiger oxidation to give the lactone intermediate (PubMed:27072286). The presumed lactone intermediate would be hydrolyzed to give an acrolein moiety and a carboxylate moiety (PubMed:27072286). Then, [4+2]cycloaddition would occur between the acrolein moiety and the cyclopentadiene moiety to give sordaricin (PubMed:27072286). SdnN might also be involved in the [4+2]cycloaddition after the hypothesized oxidation to accommodate the oxidized product and prompt the [4+2]cycloaddition (PubMed:27072286). GDP-6-deoxy-D-altrose may be biosynthesized from GDP-D-mannose by the putative GDP-mannose-4,6-dehydratase sdnI and the short-chain dehydrogenase sdnK (PubMed:27072286). The glycosyltransferase sdnJ catalyzes the attachment of 6-deoxy-D-altrose onto the 19-hydroxy group of sordaricin to give 4'-O-demethylsordarin (PubMed:27072286). The methyltransferase sdnD would complete the biosynthesis of sordarin (PubMed:27072286). Sordarin can be further modified into hypoxysordarin (PubMed:27072286). The unique acyl chain at the 3'-hydroxy group of hypoxysordarin would be constructed by an iterative type I PKS sdnO and the trans-acting polyketide methyltransferase sdnL. SdnL would be responsible for the introduction of an alpha-methyl group of the polyketide chain (PubMed:27072286). Alternatively, the beta-lactamase-like protein sdnR might be responsible for the cleavage and transfer of the polyketide chain from the PKS sdnO to sordarin (PubMed:27072286). Two putative cytochrome P450 monooxygenases, sdnQ and sdnT, might catalyze the epoxidations of the polyketide chain to complete the biosynthesis of hypoxysordarin (PubMed:27072286). Transcriptional regulators sdnM and sdnS are presumably encoded for the transcriptional regulation of the expression of the sdn gene cluster (PubMed:27072286).
  Evidence for the pathway: curator inference (PMID:27072286)
Member: Cytochrome P450 monooxygenase sdnH, gene sdnH, UniProt A0A1B4XBH8, EC 1.-.-.-
  Cofactors: heme
  Location: Membrane; Multi-pass membrane protein
  Function: Cytochrome P450 monooxygenase; part of the gene cluster that mediates the biosynthesis of sordarin and hypoxysordarin, glycoside antibiotics with a unique tetracyclic diterpene aglycone structure (PubMed:27072286). First, the geranylgeranyl diphosphate synthase sdnC constructs GGDP from farnesyl diphosphate and isopentenyl diphosphate (PubMed:27072286). The diterpene cyclase sdnA then catalyzes the cyclization of GGDP to afford cycloaraneosene (PubMed:27072286). Cycloaraneosene is then hydroxylated four times by the putative cytochrome P450 monooxygenases sdnB, sdnE, sdnF and sdnH to give a hydroxylated cycloaraneosene derivative such as cycloaraneosene-8,9,13,19-tetraol (PubMed:27072286). Although the order of the hydroxylations is unclear, at least C8, C9 and C13 of the cycloaraneosene skeleton are hydroxylated before the sordaricin formation (PubMed:27072286). Dehydration of the 13-hydroxy group of the hydroxylated cycloaraneosene derivative might be catalyzed by an unassigned hypothetical protein such as sdnG and sdnP to construct the cyclopentadiene moiety (PubMed:27072286). The FAD-dependent oxidoreductase sdnN is proposed to catalyze the oxidation at C9 of the hydroxylated cycloaraneosene derivative and also catalyze the Baeyer-Villiger oxidation to give the lactone intermediate (PubMed:27072286). The presumed lactone intermediate would be hydrolyzed to give an acrolein moiety and a carboxylate moiety (PubMed:27072286). Then, [4+2]cycloaddition would occur between the acrolein moiety and the cyclopentadiene moiety to give sordaricin (PubMed:27072286). SdnN might also be involved in the [4+2]cycloaddition after the hypothesized oxidation to accommodate the oxidized product and prompt the [4+2]cycloaddition (PubMed:27072286). GDP-6-deoxy-D-altrose may be biosynthesized from GDP-D-mannose by the putative GDP-mannose-4,6-dehydratase sdnI and the short-chain dehydrogenase sdnK (PubMed:27072286). The glycosyltransferase sdnJ catalyzes the attachment of 6-deoxy-D-altrose onto the 19-hydroxy group of sordaricin to give 4'-O-demethylsordarin (PubMed:27072286). The methyltransferase sdnD would complete the biosynthesis of sordarin (PubMed:27072286). Sordarin can be further modified into hypoxysordarin (PubMed:27072286). The unique acyl chain at the 3'-hydroxy group of hypoxysordarin would be constructed by an iterative type I PKS sdnO and the trans-acting polyketide methyltransferase sdnL. SdnL would be responsible for the introduction of an alpha-methyl group of the polyketide chain (PubMed:27072286). Alternatively, the beta-lactamase-like protein sdnR might be responsible for the cleavage and transfer of the polyketide chain from the PKS sdnO to sordarin (PubMed:27072286). Two putative cytochrome P450 monooxygenases, sdnQ and sdnT, might catalyze the epoxidations of the polyketide chain to complete the biosynthesis of hypoxysordarin (PubMed:27072286). Transcriptional regulators sdnM and sdnS are presumably encoded for the transcriptional regulation of the expression of the sdn gene cluster (PubMed:27072286).
  Evidence for the pathway: curator inference (PMID:27072286)
Member: GDP-mannose 4,6-dehydratase sdnI, gene sdnI, UniProt A0A1B4XBH2, EC 4.2.1.47
  GDP-alpha-D-mannose = GDP-4-dehydro-alpha-D-rhamnose + H2O [RHEA:23820]
  Cofactors: NADP(+)
  Evidence for the pathway: curator inference (PMID:27072286)
Member: Glycosyltransferase sdnJ, gene sdnJ, UniProt A0A1B4XBH6, EC 2.4.1.353
  sordaricin + GDP-6-deoxy-alpha-D-altrose = 4'-O-demethylsordarin + GDP + H(+) [RHEA:11400] PMID:27072286
  Evidence for the pathway: experimental (PMID:27072286)
Member: Short-chain dehydrogenase sdnK, gene sdnK, UniProt A0A1B4XBH5, EC 1.1.1.-
  Function: Short-chain dehydrogenase; part of the gene cluster that mediates the biosynthesis of sordarin and hypoxysordarin, glycoside antibiotics with a unique tetracyclic diterpene aglycone structure (PubMed:27072286). First, the geranylgeranyl diphosphate synthase sdnC constructs GGDP from farnesyl diphosphate and isopentenyl diphosphate (PubMed:27072286). The diterpene cyclase sdnA then catalyzes the cyclization of GGDP to afford cycloaraneosene (PubMed:27072286). Cycloaraneosene is then hydroxylated four times by the putative cytochrome P450 monooxygenases sdnB, sdnE, sdnF and sdnH to give a hydroxylated cycloaraneosene derivative such as cycloaraneosene-8,9,13,19-tetraol (PubMed:27072286). Although the order of the hydroxylations is unclear, at least C8, C9 and C13 of the cycloaraneosene skeleton are hydroxylated before the sordaricin formation (PubMed:27072286). Dehydration of the 13-hydroxy group of the hydroxylated cycloaraneosene derivative might be catalyzed by an unassigned hypothetical protein such as sdnG and sdnP to construct the cyclopentadiene moiety (PubMed:27072286). The FAD-dependent oxidoreductase sdnN is proposed to catalyze the oxidation at C9 of the hydroxylated cycloaraneosene derivative and also catalyze the Baeyer-Villiger oxidation to give the lactone intermediate (PubMed:27072286). The presumed lactone intermediate would be hydrolyzed to give an acrolein moiety and a carboxylate moiety (PubMed:27072286). Then, [4+2]cycloaddition would occur between the acrolein moiety and the cyclopentadiene moiety to give sordaricin (PubMed:27072286). SdnN might also be involved in the [4+2]cycloaddition after the hypothesized oxidation to accommodate the oxidized product and prompt the [4+2]cycloaddition (PubMed:27072286). GDP-6-deoxy-D-altrose may be biosynthesized from GDP-D-mannose by the putative GDP-mannose-4,6-dehydratase sdnI and the short-chain dehydrogenase sdnK (PubMed:27072286). The glycosyltransferase sdnJ catalyzes the attachment of 6-deoxy-D-altrose onto the 19-hydroxy group of sordaricin to give 4'-O-demethylsordarin (PubMed:27072286). The methyltransferase sdnD would complete the biosynthesis of sordarin (PubMed:27072286). Sordarin can be further modified into hypoxysordarin (PubMed:27072286). The unique acyl chain at the 3'-hydroxy group of hypoxysordarin would be constructed by an iterative type I PKS sdnO and the trans-acting polyketide methyltransferase sdnL. SdnL would be responsible for the introduction of an alpha-methyl group of the polyketide chain (PubMed:27072286). Alternatively, the beta-lactamase-like protein sdnR might be responsible for the cleavage and transfer of the polyketide chain from the PKS sdnO to sordarin (PubMed:27072286). Two putative cytochrome P450 monooxygenases, sdnQ and sdnT, might catalyze the epoxidations of the polyketide chain to complete the biosynthesis of hypoxysordarin (PubMed:27072286). Transcriptional regulators sdnM and sdnS are presumably encoded for the transcriptional regulation of the expression of the sdn gene cluster (PubMed:27072286).
  Evidence for the pathway: curator inference (PMID:27072286)
Member: Polyketide methyltransferase sdnL, gene sdnL, UniProt A0A1B4XBK1, EC 2.1.1.-
  Function: Polyketide methyltransferase; part of the gene cluster that mediates the biosynthesis of sordarin and hypoxysordarin, glycoside antibiotics with a unique tetracyclic diterpene aglycone structure (PubMed:27072286). First, the geranylgeranyl diphosphate synthase sdnC constructs GGDP from farnesyl diphosphate and isopentenyl diphosphate (PubMed:27072286). The diterpene cyclase sdnA then catalyzes the cyclization of GGDP to afford cycloaraneosene (PubMed:27072286). Cycloaraneosene is then hydroxylated four times by the putative cytochrome P450 monooxygenases sdnB, sdnE, sdnF and sdnH to give a hydroxylated cycloaraneosene derivative such as cycloaraneosene-8,9,13,19-tetraol (PubMed:27072286). Although the order of the hydroxylations is unclear, at least C8, C9 and C13 of the cycloaraneosene skeleton are hydroxylated before the sordaricin formation (PubMed:27072286). Dehydration of the 13-hydroxy group of the hydroxylated cycloaraneosene derivative might be catalyzed by an unassigned hypothetical protein such as sdnG and sdnP to construct the cyclopentadiene moiety (PubMed:27072286). The FAD-dependent oxidoreductase sdnN is proposed to catalyze the oxidation at C9 of the hydroxylated cycloaraneosene derivative and also catalyze the Baeyer-Villiger oxidation to give the lactone intermediate (PubMed:27072286). The presumed lactone intermediate would be hydrolyzed to give an acrolein moiety and a carboxylate moiety (PubMed:27072286). Then, [4+2]cycloaddition would occur between the acrolein moiety and the cyclopentadiene moiety to give sordaricin (PubMed:27072286). SdnN might also be involved in the [4+2]cycloaddition after the hypothesized oxidation to accommodate the oxidized product and prompt the [4+2]cycloaddition (PubMed:27072286). GDP-6-deoxy-D-altrose may be biosynthesized from GDP-D-mannose by the putative GDP-mannose-4,6-dehydratase sdnI and the short-chain dehydrogenase sdnK (PubMed:27072286). The glycosyltransferase sdnJ catalyzes the attachment of 6-deoxy-D-altrose onto the 19-hydroxy group of sordaricin to give 4'-O-demethylsordarin (PubMed:27072286). The methyltransferase sdnD would complete the biosynthesis of sordarin (PubMed:27072286). Sordarin can be further modified into hypoxysordarin (PubMed:27072286). The unique acyl chain at the 3'-hydroxy group of hypoxysordarin would be constructed by an iterative type I PKS sdnO and the trans-acting polyketide methyltransferase sdnL. SdnL would be responsible for the introduction of an alpha-methyl group of the polyketide chain (PubMed:27072286). Alternatively, the beta-lactamase-like protein sdnR might be responsible for the cleavage and transfer of the polyketide chain from the PKS sdnO to sordarin (PubMed:27072286). Two putative cytochrome P450 monooxygenases, sdnQ and sdnT, might catalyze the epoxidations of the polyketide chain to complete the biosynthesis of hypoxysordarin (PubMed:27072286). Transcriptional regulators sdnM and sdnS are presumably encoded for the transcriptional regulation of the expression of the sdn gene cluster (PubMed:27072286).
  Evidence for the pathway: curator inference (PMID:27072286)
